(S)-3-hydroxy-(7Z)-hexadecenoyl-CoA (cpd32607) in ModelSEED biochemistry

formula C37H60N7O18P3S, charge -4, mass 1015.898; SMILES CCCCCCCC/C=C\CCC[C@H](O)CC(=O)SCCNC(=O)CCNC(=O)[C@H](O)C(C)(C)COP(=O)([O-])OP(=O)([O-])OC[C@H]1O[C@@H](n2cnc3c(N)ncnc32)[C@H](O)[C@@H]1OP(=O)([O-])[O-]; InChIKey KZLHPKRIEDLQGG-SQUPIXLDSA-J

Synonyms: (3S)-hydroxy-(7Z-hexadecenoyl)-CoA; (3S,7Z)-3-hydroxyhexadecenoyl-coenzyme A(4-); (S)-3-hydroxy-16:1-delta7-CoA; (S)-3-hydroxy-7-cis-hexadecenoyl-CoA

MetaCyc CPD-19168; ChEBI 87718

Formed in:
- H2O + (2E,7Z)-hexadecenoyl-CoA <=> (S)-3-hydroxy-(7Z)-hexadecenoyl-CoA (rxn41493)
- NADH + H+ + 3-oxo-(7Z)-hexadecenoyl-CoA <=> NAD + (S)-3-hydroxy-(7Z)-hexadecenoyl-CoA (rxn47011)